DMK-13 (cpd25920) in ModelSEED biochemistry

formula C75H110O2, charge 0, mass 1042.0; SMILES CC(C)=CCC/C(C)=C/CC/C(C)=C/CC/C(C)=C/CC/C(C)=C/CC/C(C)=C/CC/C(C)=C/CC/C(C)=C/CC/C(C)=C/CC/C(C)=C/CC/C(C)=C/CC/C(C)=C/CC/C(C)=C/CC1=CC(=O)c2ccccc2C1=O; InChIKey JKTUYRFJNJLIJW-ZNWIKROFSA-N

Synonyms: 2-demethylmenaquinone-13; demethylmenaquinone-13

MetaCyc CPD-9971

Formed in:
- Acceptor + DMKH2-13 <=> DMK-13 + Donor-H2 (rxn21456)
Consumed in:
- NADPH + H+ + DMK-13 <=> NADP + DMKH2-13 (rxn36808, EC 1.6.5.2)
- NADH + H+ + DMK-13 <=> NAD + DMKH2-13 (rxn36809, EC 1.6.5.2)